EC 2.6.1.81: succinylornithine transaminase

Other names: N(2)-succinylornithine 5-aminotransferase; SOAT; succinylornithine aminotransferase
Class: Transferases (EC 2.-.-.-) > Transferring nitrogenous groups (EC 2.6.-.-) > Transaminases (EC 2.6.1.-)
Reaction catalysed:
- N(2)-succinyl-L-ornithine + 2-oxoglutarate = N-succinyl-L-glutamate 5-semialdehyde + L-glutamate
Rhea reactions: N(2)-succinyl-L-ornithine + 2-oxoglutarate = N-succinyl-L-glutamate 5-semialdehyde + L-glutamate (RHEA:16953)
Comments:
- Also acts on N(2)-acetyl-L-ornithine and L-ornithine, but more slowly.
- In Pseudomonas aeruginosa, the arginine-inducible succinylornithine transaminase, EC 2.6.1.11 and EC 2.6.1.13 activities are catalyzed by the same enzyme, but this is not the case in all species.
- This is the third enzyme in the arginine succinyltransferase (AST) pathway for the catabolism of arginine.
- This pathway converts the carbon skeleton of arginine into glutamate, with the concomitant production of ammonia and conversion of succinyl-CoA into succinate and CoA.
- The five enzymes involved in this pathway are EC 2.3.1.109, EC 3.5.3.23, EC 2.6.1.81, EC 1.2.1.71 and EC 3.5.1.96.
Cofactors recorded on its proteins: pyridoxal 5'-phosphate (47)
Pathways recorded on its proteins:
- Amino-acid degradation; L-arginine degradation via AST pathway; L-glutamate and succinate from L-arginine (47)
- Amino-acid biosynthesis; L-arginine biosynthesis; N(2)-acetyl-L-ornithine from L-glutamate (1)

Swiss-Prot proteins (47 in 47 organisms):
- Citrobacter koseri (strain ATCC BAA-895 / CDC 4225-83 / SGSC4696): astC (A8AHE0)
- Escherichia coli (strain 55989 / EAEC): astC (B7L6M2)
- Escherichia coli (strain ATCC 8739 / DSM 1576 / NBRC 3972 / NCIMB 8545 / WDCM 00012 / Crooks): astC (B1IPI2)
- Escherichia coli (strain K12 / DH10B): astC (B1XGK9)
- Escherichia coli (strain K12 / MC4100 / BW2952): astC (C4ZZA4)
- Escherichia coli (strain K12): astC (P77581)
- Escherichia coli (strain SE11): astC (B6IBG8)
- Escherichia coli (strain SMS-3-5 / SECEC): astC (B1LDY3)
- Escherichia coli (strain UTI89 / UPEC): astC (Q1RB45)
- Escherichia coli O127:H6 (strain E2348/69 / EPEC): astC (B7USC9)
- Escherichia coli O139:H28 (strain E24377A / ETEC): astC (A7ZML6)
- Escherichia coli O157:H7: astC (Q8X598)
- Escherichia coli O157:H7 (strain EC4115 / EHEC): astC (B5YQ35)
- Escherichia coli O17:K52:H18 (strain UMN026 / ExPEC): astC (B7N584)
- Escherichia coli O1:K1 / APEC: astC (A1ABS9)
- Escherichia coli O45:K1 (strain S88 / ExPEC): astC (B7MAV9)
- Escherichia coli O6:H1 (strain CFT073 / ATCC 700928 / UPEC): astC (Q8FGZ9)
- Escherichia coli O6:K15:H31 (strain 536 / UPEC): astC (Q0TH82)
- Escherichia coli O7:K1 (strain IAI39 / ExPEC): astC (B7NT29)
- Escherichia coli O8 (strain IAI1): astC (B7M1G0)
- Escherichia coli O81 (strain ED1a): astC (B7MVM7)
- Escherichia coli O9:H4 (strain HS): astC (A8A0U0)
- Escherichia fergusonii (strain ATCC 35469 / DSM 13698 / CCUG 18766 / IAM 14443 / JCM 21226 / LMG 7866 / NBRC 102419 / NCTC 12128 / CDC 0568-73): astC (B7LQ44)
- Photorhabdus laumondii subsp. laumondii (strain DSM 15139 / CIP 105565 / TT01) (Photorhabdus luminescens subsp. laumondii): astC (Q7N2G7)
- Pseudomonas aeruginosa (strain ATCC 15692 / DSM 22644 / CIP 104116 / JCM 14847 / LMG 12228 / 1C / PRS 101 / PAO1): aruC (O30508)
- Salmonella agona (strain SL483): astC (B5F846)
- Salmonella choleraesuis (strain SC-B67): astC (Q57PX9)
- Salmonella dublin (strain CT_02021853): astC (B5FJD8)
- Salmonella enteritidis PT4 (strain P125109): astC (B5QWJ0)
- Salmonella gallinarum (strain 287/91 / NCTC 13346): astC (B5RB01)
- Salmonella heidelberg (strain SL476): astC (B4TGE0)
- Salmonella newport (strain SL254): astC (B4T3Z4)
- Salmonella paratyphi A (strain AKU_12601): astC (B5BA72)
- Salmonella paratyphi A (strain ATCC 9150 / SARB42): astC (Q5PHC8)
- Salmonella paratyphi B (strain ATCC BAA-1250 / SPB7): astC (A9N278)
- Salmonella paratyphi C (strain RKS4594): astC (C0Q6X9)
- Salmonella typhi: astC (Q8Z6F9)
- Salmonella typhimurium (strain LT2 / SGSC1412 / ATCC 700720): astC (Q8ZPV2)
- Shigella boydii serotype 18 (strain CDC 3083-94 / BS512): astC (B2U3D0)
- Shigella boydii serotype 4 (strain Sb227): astC (Q321P0)
- Shigella sonnei (strain Ss046): astC (Q3Z295)
- Yersinia enterocolitica serotype O:8 / biotype 1B (strain NCTC 13174 / 8081): astC (A1JS45)
- Yersinia pestis: astC (Q8D0D7)
- Yersinia pestis bv. Antiqua (strain Angola): astC (A9QZ63)
- Yersinia pestis bv. Antiqua (strain Antiqua): astC (Q1C8B1)
- Yersinia pseudotuberculosis serotype I (strain IP32953): astC (Q66B21)
- Yersinia pseudotuberculosis serotype O:1b (strain IP 31758): astC (A7FIL6)
